Ligand: HLA-DPA1
Organism: Homo sapiens
Protein name: HLA class II histocompatibility antigen, DP alpha 1 chain

Receptors in cell-cell communication lists:
1. CD4 (T-cell surface glycoprotein CD4): listed by CellChatDB (via LIANA), CellChatDB v2, LIANA consensus, OmniPath ligrecextra; MHC-II signalling; cell-cell contact; KEGG: hsa04514; stimulation; PMID 16189514, 12899833
2. LAG3 (Lymphocyte activation gene 3 protein): listed by ICELLNET (via LIANA), ICELLNET v2, LIANA consensus; Checkpoint: Lag3; PMID 26927206, 22437870